PYCR2: innate immunity interactions
Curated in InnateDB. Organism: Homo sapiens.

- APP physically associates with PYCR2 (physical association). protein array, PMID 21832049